# heme biosynthesis II (anaerobic) (HEMESYN2-PWY)

Organism: Pseudomonas aeruginosa PAO1
Source: PAMDB

## Proteins
Ferrochelatase (hemH, PA4655); Uroporphyrinogen decarboxylase (hemE, PA5034); Oxygen-independent coproporphyrinogen-III oxidase (hemN, PA1546)

## Metabolites
Hydrogen ion; Iron; Carbon dioxide; L-Methionine; 5'-Deoxyadenosine; S-Adenosylmethionine; ferroheme b; protoporphyrin IX; protoporphyrinogen IX; coproporphyrinogen III; uroporphyrinogen-III